Pathway figure: Phosphatidylethanolamine and phosphatidylcholine biosynthesis by the Kennedy pathway occurs at different sites in Trypanosoma brucei
Paper: Phosphatidylethanolamine and phosphatidylcholine biosynthesis by the Kennedy pathway occurs at different sites in Trypanosoma brucei. Luce Farine, et al. Sci Rep. 2015;5:16787. PMC4649479, F1
Text mining of the figure suggests these Homo sapiens genes: ECT, NHS, PC

Caption: TbEPT synthesizes exclusively ether-type PE using AAG as substrate, while TbCEPT synthesizes both diacyl-type PE and PC using DAG substrate. The T. brucei genome lacks a gene encoding CPT. E/CK, ethanolamine/choline kinase; E/CCT, ethanolamine/choline cytidylyltransferase, EPT, ethanolamine phosphotransferase; CEPT, choline/ethanolamine phosphotransferase, AAG, alk-1-enyl-acylglycerol/alkyl-acylglycerol; DAG, diacylglycerol; CMP, cytidine monophosphate.
